Potassium Dichromate (part 2 of 2)
Mus musculus, Comparative Toxicogenomics Database, MeSH D011192

- Potassium Dichromate inhibits the reaction [NFE2L2 protein binds to KEAP1 protein] (PMID 17420218)
- [Potassium Dichromate results in increased abundance of chromium hexavalent ion] which results in increased expression of L3HYPDH mRNA (PMID 31756458)
- SHH protein affects the reaction [[Potassium Dichromate results in increased abundance of chromium hexavalent ion] which results in increased expression of L3HYPDH mRNA] (PMID 31756458)
- [Potassium Dichromate results in increased abundance of chromium hexavalent ion] which results in increased expression of LAMA1 mRNA (PMID 31756458)
- SHH protein affects the reaction [[Potassium Dichromate results in increased abundance of chromium hexavalent ion] which results in increased expression of LAMA1 mRNA] (PMID 31756458)
- [Potassium Dichromate results in increased abundance of chromium hexavalent ion] which results in decreased expression of MMP13 mRNA (PMID 31756458)
- [Potassium Dichromate results in increased abundance of chromium hexavalent ion] which results in decreased expression of MMP2 mRNA (PMID 31756458)
- NFE2L2 protein results in decreased susceptibility to Potassium Dichromate (PMID 17420218)
- Potassium Dichromate affects the localization of and results in decreased ubiquitination of NFE2L2 protein (PMID 17420218)
- [Potassium Dichromate affects the localization of and results in decreased ubiquitination of NFE2L2 protein] which results in increased expression of NQO1 mRNA (PMID 17420218)
- Potassium Dichromate promotes the reaction [NFE2L2 protein affects the abundance of Reactive Oxygen Species] (PMID 17420218)
- Potassium Dichromate promotes the reaction [NFE2L2 protein binds to NQO1 enhancer] (PMID 17420218)
- [Potassium Dichromate co-treated with potassium chromate(VI)] inhibits the reaction [Benzo(a)pyrene results in increased expression of NQO1 mRNA] (PMID 14625279)
- [Potassium Dichromate co-treated with potassium chromate(VI)] inhibits the reaction [Benzo(a)pyrene results in increased expression of NUMBL mRNA] (PMID 14625279)
- Thioctic Acid inhibits the reaction [Potassium Dichromate results in decreased expression of PCDHB6 mRNA] (PMID 23608068)
- [Potassium Dichromate results in increased abundance of chromium hexavalent ion] which results in increased expression of PDGFB mRNA (PMID 31756458)
- SHH protein affects the reaction [[Potassium Dichromate results in increased abundance of chromium hexavalent ion] which results in increased expression of PDGFB mRNA] (PMID 31756458)
- [Potassium Dichromate results in increased abundance of chromium hexavalent ion] which results in increased expression of PDGFRB mRNA (PMID 31756458)
- SHH protein affects the reaction [[Potassium Dichromate results in increased abundance of chromium hexavalent ion] which results in increased expression of PDGFRB mRNA] (PMID 31756458)
- [Potassium Dichromate co-treated with potassium chromate(VI)] inhibits the reaction [Benzo(a)pyrene results in increased expression of PGD mRNA] (PMID 14625279)
- [Potassium Dichromate co-treated with potassium chromate(VI)] inhibits the reaction [Benzo(a)pyrene results in increased expression of PPIF mRNA] (PMID 14625279)
- [Potassium Dichromate co-treated with potassium chromate(VI)] inhibits the reaction [Benzo(a)pyrene results in increased expression of PRR13 mRNA] (PMID 14625279)
- [Potassium Dichromate results in increased abundance of chromium hexavalent ion] which results in increased expression of PTCH1 mRNA (PMID 31756458)
- Acetylcysteine inhibits the reaction [[Potassium Dichromate results in increased abundance of chromium hexavalent ion] which results in increased phosphorylation of RELA protein] (PMID 36880428)
- [Potassium Dichromate results in increased abundance of chromium hexavalent ion] which results in increased phosphorylation of RELA protein (PMID 36880428)
- [Potassium Dichromate co-treated with potassium chromate(VI)] inhibits the reaction [Benzo(a)pyrene results in increased expression of SELENBP1 mRNA] (PMID 14625279)
- Thioctic Acid inhibits the reaction [Potassium Dichromate results in decreased expression of SEMA5A mRNA] (PMID 23608068)
- [Potassium Dichromate results in increased abundance of chromium hexavalent ion] which results in increased expression of SHH protein (PMID 31756458)
- SHH protein affects the reaction [[Potassium Dichromate results in increased abundance of chromium hexavalent ion] which results in increased expression of SMO mRNA] (PMID 31756458)
- SHH protein affects the reaction [[Potassium Dichromate results in increased abundance of chromium hexavalent ion] which results in increased expression of SMO protein] (PMID 31756458)
- [Potassium Dichromate co-treated with potassium chromate(VI)] inhibits the reaction [Benzo(a)pyrene results in increased expression of SLC1A4 mRNA] (PMID 14625279)
- [Potassium Dichromate results in increased abundance of chromium hexavalent ion] which results in increased expression of SMO mRNA (PMID 31756458)
- [Potassium Dichromate results in increased abundance of chromium hexavalent ion] which results in increased expression of SMO protein (PMID 31756458)
- [Potassium Dichromate co-treated with potassium chromate(VI)] inhibits the reaction [Benzo(a)pyrene results in increased expression of SOD3 mRNA] (PMID 14625279)
- [Potassium Dichromate co-treated with potassium chromate(VI)] inhibits the reaction [Benzo(a)pyrene results in increased expression of SPRR1B mRNA] (PMID 14625279)
- [Potassium Dichromate co-treated with potassium chromate(VI)] inhibits the reaction [Benzo(a)pyrene results in increased expression of STX5A mRNA] (PMID 14625279)
- [Potassium Dichromate co-treated with potassium chromate(VI)] inhibits the reaction [Benzo(a)pyrene results in increased expression of TAF6 mRNA] (PMID 14625279)
- Thioctic Acid inhibits the reaction [Potassium Dichromate results in decreased expression of TGFB1I1 mRNA] (PMID 23608068)
- [Potassium Dichromate results in increased abundance of chromium hexavalent ion] which results in increased expression of TIMP1 mRNA (PMID 31756458)
- [Potassium Dichromate co-treated with potassium chromate(VI)] inhibits the reaction [Benzo(a)pyrene results in increased expression of TM2D2 mRNA] (PMID 14625279)
- Acetylcysteine inhibits the reaction [[Potassium Dichromate results in increased abundance of chromium hexavalent ion] which results in increased expression of TNF protein] (PMID 36880428)
- [Potassium Dichromate results in increased abundance of chromium hexavalent ion] which results in increased expression of TNF mRNA (PMID 36880428)
- [Potassium Dichromate co-treated with potassium chromate(VI)] inhibits the reaction [Benzo(a)pyrene results in increased expression of TNFAIP2 mRNA] (PMID 14625279)
- Thioctic Acid inhibits the reaction [Potassium Dichromate results in decreased expression of TNFRSF10B mRNA] (PMID 23608068)
- [Potassium Dichromate co-treated with potassium chromate(VI)] inhibits the reaction [Benzo(a)pyrene results in increased expression of TOR1B mRNA] (PMID 14625279)
- Thioctic Acid inhibits the reaction [Potassium Dichromate results in increased expression of TRIB3 mRNA] (PMID 23608068)
- [Potassium Dichromate co-treated with potassium chromate(VI)] inhibits the reaction [Benzo(a)pyrene results in increased expression of UBL7 mRNA] (PMID 14625279)
- [Potassium Dichromate co-treated with potassium chromate(VI)] inhibits the reaction [Benzo(a)pyrene results in increased expression of YPEL3 mRNA] (PMID 14625279)
- [Potassium Dichromate co-treated with potassium chromate(VI)] inhibits the reaction [Benzo(a)pyrene results in increased expression of ZFP558 mRNA] (PMID 14625279)
- [Potassium Dichromate co-treated with potassium chromate(VI)] inhibits the reaction [Benzo(a)pyrene results in increased expression of ZMAT3 mRNA] (PMID 14625279)
- [Potassium Dichromate co-treated with potassium chromate(VI)] inhibits the reaction [Benzo(a)pyrene results in increased expression of ZWINT mRNA] (PMID 14625279)

Effects on cell and tissue processes:
- [sodium arsenite co-treated with Potassium Dichromate co-treated with Phloretin co-treated with biochanin A co-treated with coenzyme Q10] results in increased catalase activity, in Liver (PMID 39177155)
- [[sodium arsenite co-treated with Potassium Dichromate co-treated with Phloretin co-treated with biochanin A co-treated with coenzyme Q10] results in increased catalase activity] which results in increased activity of CAT protein, in Liver (PMID 39177155)
- biochanin A promotes the reaction [[Potassium Dichromate affects cellular response to arsenic-containing substance] which results in decreased uptake of Arsenic], in Brain (PMID 35547012)
- [coenzyme Q10 co-treated with biochanin A co-treated with Phloretin] promotes the reaction [[Potassium Dichromate affects cellular response to arsenic-containing substance] which results in decreased uptake of Arsenic], in Brain (PMID 35547012)
- coenzyme Q10 promotes the reaction [[Potassium Dichromate affects cellular response to arsenic-containing substance] which results in decreased uptake of Arsenic], in Brain (PMID 35547012)
- Phloretin promotes the reaction [[Potassium Dichromate affects cellular response to arsenic-containing substance] which results in decreased uptake of Arsenic], in Brain (PMID 35547012)
- Potassium Dichromate affects cellular response to arsenic-containing substance, in Brain (PMID 35547012)
- [Potassium Dichromate affects cellular response to arsenic-containing substance] which results in decreased uptake of Arsenic, in Brain (PMID 35547012)
- [Potassium Dichromate results in increased abundance of chromium hexavalent ion] which results in increased collagen fibril organization, in Liver, Extracellular Matrix (PMID 31756458)
- SHH protein affects the reaction [[Potassium Dichromate results in increased abundance of chromium hexavalent ion] which results in increased collagen fibril organization], in Liver, Extracellular Matrix (PMID 31756458)
- biochanin A inhibits the reaction [[sodium arsenite co-treated with Potassium Dichromate] results in increased DNA catabolic process, endonucleolytic], in Blood Cells (PMID 35547012)
- [coenzyme Q10 co-treated with biochanin A co-treated with Phloretin] inhibits the reaction [[sodium arsenite co-treated with Potassium Dichromate] results in increased DNA catabolic process, endonucleolytic], in Blood Cells (PMID 35547012)
- coenzyme Q10 inhibits the reaction [[sodium arsenite co-treated with Potassium Dichromate] results in increased DNA catabolic process, endonucleolytic], in Blood Cells (PMID 35547012)
- [Phloretin co-treated with biochanin A co-treated with coenzyme Q10] inhibits the reaction [[sodium arsenite co-treated with Potassium Dichromate] results in increased DNA catabolic process, endonucleolytic], in Liver (PMID 39177155)
- Phloretin inhibits the reaction [[sodium arsenite co-treated with Potassium Dichromate] results in increased DNA catabolic process, endonucleolytic], in Blood Cells (PMID 35547012)
- Potassium Dichromate results in increased DNA catabolic process, endonucleolytic, in Blood Cells (PMID 35547012)
- Potassium Dichromate results in increased DNA catabolic process, endonucleolytic, in Liver (PMID 39177155)
- [sodium arsenite co-treated with Potassium Dichromate] results in increased DNA catabolic process, endonucleolytic, in Blood Cells (PMID 35547012)
- [sodium arsenite co-treated with Potassium Dichromate] results in increased DNA catabolic process, endonucleolytic, in Liver (PMID 39177155)
- [Potassium Dichromate results in increased abundance of chromium hexavalent ion] which affects glutathione biosynthetic process, in Liver (PMID 31756458)
- [[Potassium Dichromate results in increased abundance of chromium hexavalent ion] which affects glutathione biosynthetic process] which results in increased abundance of Glutathione Disulfide, in Liver (PMID 31756458)
- [coenzyme Q10 co-treated with biochanin A co-treated with Phloretin] inhibits the reaction [[[sodium arsenite co-treated with Potassium Dichromate] affects glutathione metabolic process] which results in decreased abundance of Glutathione], in Brain (PMID 35547012)
- [Phloretin co-treated with biochanin A co-treated with coenzyme Q10] inhibits the reaction [[[sodium arsenite co-treated with Potassium Dichromate] affects glutathione metabolic process] which results in decreased abundance of Glutathione], in Liver (PMID 39177155)
- [sodium arsenite co-treated with Potassium Dichromate] affects glutathione metabolic process, in Brain (PMID 35547012)
- [sodium arsenite co-treated with Potassium Dichromate] affects glutathione metabolic process, in Liver (PMID 39177155)
- [[sodium arsenite co-treated with Potassium Dichromate] affects glutathione metabolic process] which results in decreased abundance of Glutathione, in Brain (PMID 35547012)
- [[sodium arsenite co-treated with Potassium Dichromate] affects glutathione metabolic process] which results in decreased abundance of Glutathione, in Liver (PMID 39177155)
- coenzyme Q10 inhibits the reaction [[sodium arsenite co-treated with Potassium Dichromate] results in decreased glutathione transferase activity], in Liver (PMID 39177155)
- [Phloretin co-treated with biochanin A co-treated with coenzyme Q10] inhibits the reaction [[sodium arsenite co-treated with Potassium Dichromate] results in decreased glutathione transferase activity], in Liver (PMID 39177155)
- [sodium arsenite co-treated with Potassium Dichromate] results in decreased glutathione transferase activity, in Liver (PMID 39177155)
- [Potassium Dichromate results in increased abundance of chromium hexavalent ion] which results in increased inflammatory response, in Liver (PMID 31756458)
- [Potassium Dichromate results in increased abundance of chromium hexavalent ion] which results in increased L-aspartate:2-oxoglutarate aminotransferase activity, in Serum (PMID 31756458)
- Acetylcysteine inhibits the reaction [[Potassium Dichromate results in increased abundance of chromium hexavalent ion] which results in increased leukocyte migration involved in inflammatory response], in Liver, Kupffer Cells (PMID 36880428)
- Acetylcysteine inhibits the reaction [[[Potassium Dichromate results in increased abundance of chromium hexavalent ion] which results in increased leukocyte migration involved in inflammatory response] which results in increased neutrophil migration], in Liver, Neutrophils (PMID 36880428)
- [Potassium Dichromate results in increased abundance of chromium hexavalent ion] which results in increased leukocyte migration involved in inflammatory response, in Liver, Kupffer Cells (PMID 36880428)
- [[Potassium Dichromate results in increased abundance of chromium hexavalent ion] which results in increased leukocyte migration involved in inflammatory response] which results in increased neutrophil migration, in Liver, Neutrophils (PMID 36880428)
- biochanin A inhibits the reaction [[sodium arsenite co-treated with Potassium Dichromate] results in increased lipid oxidation], in Brain (PMID 35547012)
- biochanin A inhibits the reaction [[[sodium arsenite co-treated with Potassium Dichromate] results in increased lipid oxidation] which results in increased abundance of Malondialdehyde], in Liver (PMID 39177155)
- [Cadmium Chloride co-treated with Potassium Dichromate] results in increased lipid oxidation, in Serum (PMID 25409916)
- [Cadmium Chloride co-treated with Potassium Dichromate] results in increased lipid oxidation, in Liver (PMID 25409916)
- [[Cadmium Chloride co-treated with Potassium Dichromate] results in increased lipid oxidation] which results in increased chemical synthesis of Malondialdehyde, in Serum (PMID 25409916)
- [[Cadmium Chloride co-treated with Potassium Dichromate] results in increased lipid oxidation] which results in increased chemical synthesis of Malondialdehyde, in Liver (PMID 25409916)
- [coenzyme Q10 co-treated with biochanin A co-treated with Phloretin] inhibits the reaction [[sodium arsenite co-treated with Potassium Dichromate] results in increased lipid oxidation], in Brain (PMID 35547012)
- coenzyme Q10 inhibits the reaction [[sodium arsenite co-treated with Potassium Dichromate] results in increased lipid oxidation], in Brain (PMID 35547012)
- [Phloretin co-treated with biochanin A co-treated with coenzyme Q10] inhibits the reaction [[[sodium arsenite co-treated with Potassium Dichromate] results in increased lipid oxidation] which results in increased abundance of Malondialdehyde], in Liver (PMID 39177155)
- Phloretin inhibits the reaction [[sodium arsenite co-treated with Potassium Dichromate] results in increased lipid oxidation], in Brain (PMID 35547012)
- Phloretin inhibits the reaction [[[sodium arsenite co-treated with Potassium Dichromate] results in increased lipid oxidation] which results in increased abundance of Malondialdehyde], in Liver (PMID 39177155)
- Potassium Dichromate results in increased lipid oxidation, in Serum (PMID 25409916)
- Potassium Dichromate results in increased lipid oxidation, in Liver (PMID 25409916)
- [Potassium Dichromate results in increased lipid oxidation] which results in increased chemical synthesis of Malondialdehyde, in Serum (PMID 25409916)
- [Potassium Dichromate results in increased lipid oxidation] which results in increased chemical synthesis of Malondialdehyde, in Liver (PMID 25409916)
- [sodium arsenite co-treated with Potassium Dichromate co-treated with coenzyme Q10] results in increased lipid oxidation, in Liver (PMID 39177155)
- [[sodium arsenite co-treated with Potassium Dichromate co-treated with coenzyme Q10] results in increased lipid oxidation] which results in increased abundance of Malondialdehyde, in Liver (PMID 39177155)
- [sodium arsenite co-treated with Potassium Dichromate] results in increased lipid oxidation, in Brain (PMID 35547012)
- [sodium arsenite co-treated with Potassium Dichromate] results in increased lipid oxidation, in Liver (PMID 39177155)
- [[sodium arsenite co-treated with Potassium Dichromate] results in increased lipid oxidation] which results in increased abundance of Malondialdehyde, in Liver (PMID 39177155)
- [Phloretin co-treated with biochanin A co-treated with coenzyme Q10] inhibits the reaction [[sodium arsenite co-treated with Potassium Dichromate] results in increased mononuclear cell migration], in Liver (PMID 39177155)
- [sodium arsenite co-treated with Potassium Dichromate] results in increased mononuclear cell migration, in Liver (PMID 39177155)
- [Phloretin co-treated with biochanin A co-treated with coenzyme Q10] inhibits the reaction [[sodium arsenite co-treated with Potassium Dichromate] results in increased necrotic cell death], in Liver (PMID 39177155)
- [Potassium Dichromate results in increased abundance of chromium hexavalent ion] which results in increased necrotic cell death, in Liver, Hepatocytes (PMID 31756458)
- [sodium arsenite co-treated with Potassium Dichromate] results in increased necrotic cell death, in Liver (PMID 39177155)
- Potassium Dichromate results in increased negative regulation of collagen fibril organization, in Skin (PMID 37146930)
- Potassium Dichromate results in increased negative regulation of T cell proliferation, in CD4-Positive T-Lymphocytes (PMID 28899767)
- Potassium Dichromate results in increased negative regulation of T cell proliferation, in CD8-Positive T-Lymphocytes (PMID 28899767)
- Potassium Dichromate results in increased negative regulation of T cell receptor signaling pathway, in CD4-Positive T-Lymphocytes (PMID 28899767)
- Potassium Dichromate results in increased negative regulation of T cell receptor signaling pathway, in CD8-Positive T-Lymphocytes (PMID 28899767)
- [Potassium Dichromate results in increased negative regulation of T cell receptor signaling pathway] which results in decreased expression of CD69 protein, in T-Lymphocytes (PMID 28899767)
- [Potassium Dichromate results in increased negative regulation of T cell receptor signaling pathway] which results in decreased expression of IL2RA protein, in T-Lymphocytes (PMID 28899767)
- [Potassium Dichromate results in increased negative regulation of T cell receptor signaling pathway] which results in decreased positive regulation of T cell mediated cytotoxicity, in CD8-Positive T-Lymphocytes (PMID 28899767)
- [Potassium Dichromate results in increased negative regulation of T cell receptor signaling pathway] which results in decreased secretion of IL10 protein, in CD4-Positive T-Lymphocytes (PMID 28899767)
- [Potassium Dichromate results in increased negative regulation of T cell receptor signaling pathway] which results in decreased secretion of IL2 protein, in CD4-Positive T-Lymphocytes (PMID 28899767)
- [Potassium Dichromate results in increased negative regulation of T cell receptor signaling pathway] which results in decreased secretion of IL4 protein, in CD4-Positive T-Lymphocytes (PMID 28899767)
- [Potassium Dichromate results in increased negative regulation of T cell receptor signaling pathway] which results in decreased T cell activation, in CD4-Positive T-Lymphocytes (PMID 28899767)
- [Potassium Dichromate results in increased negative regulation of T cell receptor signaling pathway] which results in decreased T cell activation, in CD8-Positive T-Lymphocytes (PMID 28899767)
- Potassium Dichromate results in increased positive regulation of apoptotic process, in Skin, Keratinocytes (PMID 37146930)
- [Cadmium Chloride co-treated with Potassium Dichromate] results in increased positive regulation of glutathione peroxidase activity, in Liver (PMID 25409916)
- [Cadmium Chloride co-treated with Potassium Dichromate] results in increased positive regulation of reactive oxygen species biosynthetic process, in Liver (PMID 25409916)
- [Cadmium Chloride co-treated with Potassium Dichromate] results in increased positive regulation of superoxide dismutase activity, in Serum (PMID 25409916)
- biochanin A inhibits the reaction [[sodium arsenite co-treated with Potassium Dichromate] results in increased protein modification process], in Brain (PMID 35547012)
- [coenzyme Q10 co-treated with biochanin A co-treated with Phloretin] inhibits the reaction [[sodium arsenite co-treated with Potassium Dichromate] results in increased protein modification process], in Brain (PMID 35547012)
- Phloretin inhibits the reaction [[sodium arsenite co-treated with Potassium Dichromate] results in increased protein modification process], in Brain (PMID 35547012)
- Potassium Dichromate results in increased protein modification process, in Brain (PMID 35547012)
- [sodium arsenite co-treated with Potassium Dichromate] results in increased protein modification process, in Brain (PMID 35547012)
- biochanin A inhibits the reaction [[sodium arsenite co-treated with Potassium Dichromate] results in increased protein oxidation], in Liver (PMID 39177155)
- coenzyme Q10 inhibits the reaction [[sodium arsenite co-treated with Potassium Dichromate] results in increased protein oxidation], in Liver (PMID 39177155)
- [Phloretin co-treated with biochanin A co-treated with coenzyme Q10] inhibits the reaction [[sodium arsenite co-treated with Potassium Dichromate] results in increased protein oxidation], in Liver (PMID 39177155)
- [sodium arsenite co-treated with Potassium Dichromate] results in increased protein oxidation, in Liver (PMID 39177155)
- biochanin A inhibits the reaction [[sodium arsenite co-treated with Potassium Dichromate] results in decreased superoxide dismutase activity], in Brain (PMID 35547012)
- [coenzyme Q10 co-treated with biochanin A co-treated with Phloretin] inhibits the reaction [[sodium arsenite co-treated with Potassium Dichromate] results in decreased superoxide dismutase activity], in Brain (PMID 35547012)
- coenzyme Q10 inhibits the reaction [[sodium arsenite co-treated with Potassium Dichromate] results in decreased superoxide dismutase activity], in Brain (PMID 35547012)
- [Phloretin co-treated with biochanin A co-treated with coenzyme Q10] inhibits the reaction [[sodium arsenite co-treated with Potassium Dichromate] results in decreased superoxide dismutase activity], in Liver (PMID 39177155)
- Potassium Dichromate results in decreased superoxide dismutase activity, in Brain (PMID 35547012)
- [Potassium Dichromate results in increased abundance of chromium hexavalent ion] which results in decreased superoxide dismutase activity, in Liver (PMID 31756458)
- [sodium arsenite co-treated with Potassium Dichromate] results in decreased superoxide dismutase activity, in Brain (PMID 35547012)
- [sodium arsenite co-treated with Potassium Dichromate] results in decreased superoxide dismutase activity, in Liver (PMID 39177155)
